Organism: Homo sapiens

Regulation collected from pathway and interaction resources:
BAZ1B+SMARCA5 complex activates [this complex] [SIGNOR; PMID 16514417]
RRN3 (RNA polymerase I-specific transcription initiation factor RRN3) activates [this complex] [SIGNOR; PMID 11250903]
UBTF (Nucleolar transcription factor 1) activates [this complex] [SIGNOR; PMID 15970593]
USP36 (Ubiquitin carboxyl-terminal hydrolase 36) activates [this complex] [SIGNOR; PMID 22902402]

Intercellular roles and location: intracellular

Target: POLR1A+POLR1B+POLR1C+POLR1D+POLR1D+POLR1E+POLR1F+POLR1G+POLR1H+POLR2E+POLR2F+POLR2H+POLR2K+POLR2L
Identifier: complex of O15160_O15446_O95602_P0DPB5_P0DPB6_P19388_P52434_P53803_P61218_P62875_Q3B726_Q9GZS1_Q9H9Y6_Q9P1U0